nitrate reduction I (denitrification)

10 reactions in ModelSEED biochemistry, ordered through shared intermediates.

1. nitrous-oxide reductase (rxn22446): H2O + N2 + 2 Cytochromes-C-Oxidized <=> 2 H+ + Nitrous oxide + 2 Cytochromes-C-Reduced. EC 1.7.2.4
2. nitrogen oxide reductase (rxn20282): H2O + Nitrous oxide + 2 Cytochromes-C-Oxidized <=> 2 H+ + 2 NO + 2 Cytochromes-C-Reduced. EC 1.7.2.5
3. hydroxylamine (acceptor) reductase (rxn20286): H2O + NO + Cytochromes-C-Oxidized <=> H+ + Nitrite + Cytochromes-C-Reduced. EC 1.7.2.1
4. TRANS-RXN0-239.cp (rxn09004): Nitrite [inside] + Nitrate [outside] <=> Nitrite [outside] + Nitrate [inside]
5. NarA (rxn12498): H+ + Nitrate + Ubiquinol-8 <=> H2O + Nitrite + Ubiquinone-8. EC 1.7.5.1, 1.7.99.4
6. NarA (rxn37046): H+ + Nitrate + ubiquinol(9) <=> H2O + Nitrite + Ubiquinone-9. EC 1.7.5.1, 1.7.99.4
7. NarA (rxn37047): H+ + Nitrate + ubiquinol(10) <=> H2O + Nitrite + Ubidecarenone. EC 1.7.5.1, 1.7.99.4
8. NarA (rxn21509): H+ + Nitrate + ETR-Quinols <=> H2O + Nitrite + ETR-Quinones. EC 1.7.5.1
9. NarA (rxn37044): H+ + Nitrate + Phytonadiol => H2O + Nitrite + Vitamin K1. EC 1.7.5.1
10. NarA (rxn37045): H+ + Nitrate + 2-Demethylmenaquinol 8 => H2O + Nitrite + 2-Demethylmenaquinone 8. EC 1.7.5.1

Classes: Denitrification; Nitrate Reduction; Nitrogen Compound Metabolism; Anaerobic Respiration; ; Inorganic Nutrient Metabolism; Generation of Precursor Metabolite and Energy; Degradation/Utilization/Assimilation